Interactions between Tryptophan Metabolism, the Gut Microbiome and the Immune System as Potential Drivers of Non-Alcoholic Fatty Liver Disease (NAFLD) and Metabolic Diseases
Interactions between Tryptophan Metabolism, the Gut Microbiome and the Immune System as Potential Drivers of Non-Alcoholic Fatty Liver Disease (NAFLD) and Metabolic Diseases. Charlotte Teunis, et al. Metabolites. 2022 Jun;12(6):514. PMC9227929, F5

Serotonin pathway. Abbreviations: 5-HIAA; 5-hydroxyindoleacetic acid, MAO; monoamino oxidase.
